Phosphoglycerate mutases
Organism: Homo sapiens
Source: HGNC, mainclass

Members (5):
1. BPGM, PGAM1, PGAM2, PGAM4, PGAM5